methyl 4-tolylsulfide
Homo sapiens, Comparative Toxicogenomics Database, MeSH C544071

Interactions in context:
- MB protein mutant form affects the metabolism of methyl 4-tolylsulfide (PMID 8855949)
